# Dystrophin glycoprotein complex, retinal outer plexiform layer variant
Organism: Homo sapiens
Complex Portal accession: CPX-2454

A plasma membrane transmembrane complex that links the actin cytoskeleton to the extracellular matrix. In the retina the complex is required for correct electrical activity and retina formation and is present in the presynapse.

Properties: In the outer plexiform layer of the retina, the cysteine-rich region and the C terminus of dystrophin isoform Dp260 establish the link with the DGC through binding to DAG1 beta chain and DTNB respectively. The DAG1 beta chain binds to the extracellular DAG1 alpha chain.. In addition, DAG1 beta chain associates with SGCD by which the sarcoglycan–sarcospan complex is stabilized at the sarcolemma.

Gene Ontology: plasma membrane (GO:0005886); dystrophin-associated glycoprotein complex (GO:0016010); camera-type eye development (GO:0043010)

Components:
- DTNB (Dystrobrevin beta, UniProt O60941)
- DMD (Dystrophin, UniProt P11532-2)
- SGCG (Gamma-sarcoglycan, UniProt Q13326)
- SNTA1 (Alpha-1-syntrophin, UniProt Q13424)
- SNTB1 (Beta-1-syntrophin, UniProt Q13884)
- DAG1 processed chain (Dystroglycan 1, UniProt Q14118-PRO_0000021065)
- DAG1 processed chain (Dystroglycan 1, UniProt Q14118-PRO_0000021066)
- SSPN (Sarcospan, UniProt Q14714)
- SGCB (Beta-sarcoglycan, UniProt Q16585)
- SGCA (Alpha-sarcoglycan, UniProt Q16586)
- SGCD (Delta-sarcoglycan, UniProt Q92629)

PDB structures: 1EG4
Evidence: biological system reconstruction evidence based on inference from background scientific knowledge used in manual assertion (ECO:0005547)
References: PMID 19899002, PMID 29068540